# two-component system, LytTR family, sensor histidine kinase AgrC2
KEGG ortholog K20339
Symbol: agrC2
EC: 2.7.13.3

## Pathways
- Two-component system (map02020)
- Quorum sensing (map02024)

## Functional classification
- KEGG Orthology (KO) > Brite Hierarchies > Protein families: metabolism > Protein kinases
- KEGG Orthology (KO) > Brite Hierarchies > Protein families: signaling and cellular processes > Two-component system
- Enzymes > 2. Transferases > 2.7  Transferring phosphorus-containing groups > 2.7.13  Protein-histidine kinases > 2.7.13.3  histidine kinase
- Protein kinases > Histidine kinases > LytTR family [OT]
- Two-component system > LytTR family > AgrC2-AgrA2 (virulence regulation)

## Cross-references
- COG: COG2972
- GO: 0000155

## References
- Darkoh C et al. Toxin synthesis by Clostridium difficile is regulated through quorum signaling. MBio 6:e02569 (2015) doi:10.1128/mBio.02569-14
